MNXR152920: chitinase

Reaction: N,N'-diacetylchitobiose + H2O = 2 aldehydo-N-acetyl-D-glucosamine
Mass and charge balanced.
EC numbers: 3.2.1.14 (chitinase)

The same reaction in each source database:
- SABIO-RK 615: H2O + Chitobiose = 2 N-Acetyl-D-glucosamine
